pathway: Amino sugar and nucleotide sugar metabolism

ModelSEED model template for fungi. Each reaction is followed by the functional roles that bring it into a model.

H2O + Chitobiose => 2 N-Acetyl-D-glucosamine (rxn00016; conditional)
  requires: Beta-hexosaminidase (EC 3.2.1.52)
H2O + N-Acetyl-D-glucosamine <=> Acetate + GLUM (rxn00891; conditional)
  requires: N-acetylglucosamine deacetylase (EC 3.5.1.33)
Acetyl-CoA + GLUM <=> CoA + H+ + N-Acetyl-D-glucosamine (rxn00895; conditional)
ATP + N-Acetyl-D-glucosamine <=> ADP + H+ + N-Acetyl-D-glucosamine 6-phosphate (rxn00892; conditional)
  requires: predicted N-acetylglucosamine kinase, glucokinase-like (EC 2.7.1.59) OR novel N-acetylglucosamine kinase of eukaryotic type (EC 2.7.1.59)
H2O + N-Acetyl-D-glucosamine 6-phosphate <=> Acetate + D-Glucosamine phosphate (rxn01484; conditional)
  requires: N-acetylglucosamine-6-phosphate deacetylase (EC 3.5.1.25)
H2O + D-Glucosamine phosphate => NH3 + D-fructose-6-phosphate (rxn00552; conditional)
  requires: Glucosamine-6-phosphate deaminase (EC 3.5.99.6) OR Glucosamine-6-phosphate deaminase [isomerizing], alternative (EC 3.5.99.6)
L-Glutamine + D-fructose-6-phosphate <=> L-Glutamate + D-Glucosamine phosphate (rxn00555; conditional)
  requires: Glucosamine--fructose-6-phosphate aminotransferase [isomerizing] (EC 2.6.1.16)
Acetyl-CoA + D-Glucosamine phosphate => CoA + H+ + N-Acetyl-D-glucosamine 6-phosphate (rxn01483; conditional)
  requires: Glucosamine 6-phosphate N-acetyltransferase (EC 2.3.1.4)
N-Acetyl-D-glucosamine 6-phosphate <=> N-Acetyl-D-glucosamine1-phosphate (rxn01505; conditional)
  requires: Phosphoacetylglucosamine mutase (EC 5.4.2.3)
UTP + H+ + N-Acetyl-D-glucosamine1-phosphate <=> PPi + UDP-N-acetylglucosamine (rxn00293; conditional)
  requires: (Glucosamine-1-phosphate N-acetyltransferase (EC 2.3.1.157) AND N-acetylglucosamine-1-phosphate uridyltransferase (EC 2.7.7.23)) OR N-acetylglucosamine-1-phosphate uridyltransferase eukaryotic (EC 2.7.7.23)
H2O + UDP-N-acetylglucosamine => UDP + H+ + N-Acetyl-D-mannosamine (rxn00292; conditional)
  requires: UDP-N-acetylglucosamine 2-epimerase (EC 5.1.3.14)
H2O + Phosphoenolpyruvate + N-Acetyl-D-mannosamine => Phosphate + Neu5Ac (rxn01316; conditional)
  requires: N-acetylneuraminate synthase (EC 2.5.1.56)
CTP + Neu5Ac => PPi + CMP-N-acetylneuraminate (rxn00827; conditional)
  requires: N-Acetylneuraminate cytidylyltransferase (EC 2.7.7.43)
UDP-glucose <=> UDP-galactose (rxn00214; conditional)
  requires: UDP-glucose 4-epimerase (EC 5.1.3.2)
H2O + 2 NAD + UDP-galactose <=> 2 NADH + 3 H+ + UDPgalacturonate (rxn00354; gapfilling)
PPi + UDPgalacturonate <=> UTP + H+ + D-Galacturonate 1-phosphate (rxn01909; conditional)
UTP + H+ + D-Galactose 1-phosphate <=> PPi + UDP-galactose (rxn00355; conditional)
  requires: Galactose-1-phosphate uridylyltransferase (EC 2.7.7.10)
UDP-glucose + D-Galactose 1-phosphate <=> UDP-galactose + Glucose-1-phosphate (rxn00701; conditional)
  requires: UDP-glucose---hexose-1-phosphate uridylyltransferase (EC 2.7.7.12)
ATP + H+ + Glucose-1-phosphate <=> PPi + ADPglucose (rxn00695; conditional)
  requires: Glucose-1-phosphate adenylyltransferase (EC 2.7.7.27) AND Glycogen biosynthesis protein GlgD, glucose-1-phosphate adenylyltransferase family
UDP-glucose <=> H2O + UDP-4-oxo-6-deoxy-D-glucose (rxn00215; conditional)
ATP + Galactose <=> ADP + H+ + D-Galactose 1-phosphate (rxn00808; conditional)
  requires: Galactokinase (EC 2.7.1.6)
ATP + D-Mannose <=> ADP + H+ + D-mannose-6-phosphate (rxn00975; conditional)
  requires: Fructokinase in mannoside utilization gene cluster (EC 2.7.1.4)
D-mannose-6-phosphate <=> D-Mannose1-phosphate (rxn01329; conditional)
  requires: Phosphomannomutase (EC 5.4.2.8)
GDP + H+ + D-Mannose1-phosphate <=> Phosphate + GDP-mannose (rxn00640; conditional)
  requires: Mannose-1-phosphate guanylyltransferase (GDP) (EC 2.7.7.22) OR mannose-1-phosphate guanylyltransferase (GDP) (EC 2.7.7.22)
H2O + 2 NAD + GDP-mannose <=> 2 NADH + 3 H+ + GDP-D-mannuronate (rxn00638; conditional)
  requires: GDP-mannose 6-dehydrogenase (EC 1.1.1.132)
H+ + UDPglucuronate <=> CO2 + UDP-xylose (rxn01007; conditional)
UTP + H+ + alpha-D-Xylose 1-phosphate <=> PPi + UDP-xylose (rxn01074; conditional)
UDP-L-arabinose <=> UDP-xylose (rxn01075; conditional)
UDPglucuronate <=> UDPgalacturonate (rxn01008; conditional)
H+ + UDPgalacturonate <=> CO2 + UDP-L-arabinose (rxn01910; conditional)
UTP + H+ + beta-L-Arabinose 1-phosphate <=> PPi + UDP-L-arabinose (rxn06306; conditional)
H+ + UDPglucuronate <=> CO2 + UDP-apiose (rxn01009; gapfilling)
UDPglucuronate <=> UDP-L-iduronate (rxn01010; conditional)
ATP + L-Arabinose <=> ADP + H+ + beta-L-Arabinose 1-phosphate (rxn01287; conditional)
ATP + D-Galacturonate <=> ADP + H+ + D-Galacturonate 1-phosphate (rxn01455; conditional)
D-Glucosamine1-phosphate <=> D-Glucosamine phosphate (rxn01485; conditional)
  requires: Phosphoglucosamine mutase (EC 5.4.2.10)
ATP + GLUM <=> ADP + H+ + D-Glucosamine phosphate (rxn01439; conditional)
ATP + L-Fucose <=> ADP + H+ + L-Fucose 1-phosphate (rxn02262; conditional)
GTP + H+ + L-Fucose 1-phosphate <=> PPi + GDP-L-fucose (rxn01431; conditional)
NADP + GDP-L-fucose <=> NADPH + H+ + GDP-4-dehydro-D-rhamnose (rxn03962; conditional)
  requires: GDP-L-fucose synthetase (EC 1.1.1.271) OR GDP-L-fucose synthase (EC 1.1.1.271)
NAD + GDP-6-deoxy-D-talose <=> NADH + H+ + GDP-4-dehydro-D-rhamnose (rxn02437; conditional)
  requires: GDP-6-deoxy-D-talose 4-dehydrogenase (EC 1.1.1.135)
NAD + GDP-D-rhamnose <=> NADH + H+ + GDP-4-dehydro-D-rhamnose (rxn02438; conditional)
  requires: GDP-4-dehydro-D-rhamnose reductase (EC 1.1.1.187) OR GDP-4-dehydro-6-deoxy-D-mannose reductase (EC 1.1.1.281)
NADP + GDP-6-deoxy-D-talose <=> NADPH + H+ + GDP-4-dehydro-D-rhamnose (rxn02439; conditional)
  requires: GDP-6-deoxy-D-talose 4-dehydrogenase (EC 1.1.1.135)
NADP + GDP-D-rhamnose <=> NADPH + H+ + GDP-4-dehydro-D-rhamnose (rxn02440; conditional)
  requires: GDP-4-dehydro-D-rhamnose reductase (EC 1.1.1.187) OR GDP-4-dehydro-6-deoxy-D-mannose reductase (EC 1.1.1.281)
H2O + NAD + CDP-4-dehydro-3,6-dideoxy-D-glucose <=> NADH + H+ + CDP-4-dehydro-6-deoxy-D-glucose (rxn02432; conditional)
H2O + NADP + CDP-4-dehydro-3,6-dideoxy-D-glucose <=> NADPH + H+ + CDP-4-dehydro-6-deoxy-D-glucose (rxn02433; conditional)
CTP + NeuNGc <=> PPi + CMP-NeuNGc (rxn02943; conditional)
NADPH + H+ + CDP-4-dehydro-3,6-dideoxy-D-glucose <=> NADP + CDPparatose (rxn02974; gapfilling)
CDPparatose <=> CDPtyvelose (rxn02975; conditional)
Acetyl-CoA + D-Glucosamine1-phosphate => CoA + H+ + N-Acetyl-D-glucosamine1-phosphate (rxn03638; conditional)
  requires: Glucosamine-1-phosphate N-acetyltransferase (EC 2.3.1.157) AND N-acetylglucosamine-1-phosphate uridyltransferase (EC 2.7.7.23)
UDP-glucose + Sulfite <=> H2O + UDP-6-sulfoquinovose (rxn04027; conditional)
  requires: UDP-sulfoquinovose synthase (EC 3.13.1.1)
D-Mannose + Protein N-pros-phosphohistidine <=> D-mannose-6-phosphate + Protein histidine (rxn06201; conditional)
D-Glucose + Protein N-pros-phosphohistidine <=> D-glucose-6-phosphate + Protein histidine (rxn06231; conditional)
Glucose-1-phosphate <=> D-glucose-6-phosphate (rxn00704; conditional)
  requires: Phosphoglucomutase (EC 5.4.2.2)
NAD + UDPglucuronate <=> NADH + CO2 + UDP-L-Ara4O (rxn07473; conditional)
  requires: UDP-glucuronic acid dehydrogenase (UDP-4-keto-hexauronic acid decarboxylating) (EC 1.1.1.305)
L-Glutamate + UDP-L-Ara4O <=> 2-Oxoglutarate + UDP-L-Ara4N (rxn07474; conditional)
  requires: UDP-4-amino-4,6-dideoxy-N-acetyl-beta-L-altrosamine transaminase (EC 2.6.1.92)
2-Oxoglutarate + UDP-2-acetamido-4-amino-2,4,6-trideoxyglucose <=> L-Glutamate + UDP-2-acetamido-4-dehydro-2,6-dideoxyglucose (rxn03122; conditional)
H2O + MurNAc 6-phosphate <=> D-Lactate + N-Acetyl-D-glucosamine 6-phosphate (rxn08044; conditional)
N-Acetyl-D-glucosamine 6-phosphate <=> N-Acetylmannosamine 6-phosphate (rxn01506; conditional)
  requires: N-acetylmannosamine-6-phosphate 2-epimerase (EC 5.1.3.9)
Phosphate + N-Acetylneuraminate 9-phosphate <=> H2O + Phosphoenolpyruvate + N-Acetylmannosamine 6-phosphate (rxn03064; conditional)
H2O + N-Acetylneuraminate 9-phosphate <=> Phosphate + Neu5Ac (rxn01317; conditional)
Neu5Ac <=> Pyruvate + N-Acetyl-D-mannosamine (rxn01322; conditional)
  requires: N-acetylneuraminate lyase (EC 4.1.3.3)
ATP + N-Acetyl-D-mannosamine <=> ADP + H+ + N-Acetylmannosamine 6-phosphate (rxn01951; conditional)
  requires: N-acetylmannosamine kinase (EC 2.7.1.60)
NADPH + H+ + CDP-4-dehydro-3,6-dideoxy-D-glucose <=> NADP + CDP-abequose (rxn13999; conditional)
NADH + H+ + CDP-4-dehydro-3,6-dideoxy-D-glucose epimer <=> NAD + CDP-ascarylose (rxn14262; gapfilling)
NADPH + H+ + CDP-4-dehydro-3,6-dideoxy-D-glucose epimer <=> NADP + CDP-ascarylose (rxn14378; gapfilling)
UDP-N-acetylglucosamine <=> UDP-N-acetyl-D-galactosamine (rxn00295; conditional)
  requires: UDP-N-acetylglucosamine 4-epimerase (EC 5.1.3.7) OR UDP-glucose 4-epimerase (EC 5.1.3.2)
H2O + 2 NAD + UDP-N-acetyl-D-galactosamine <=> 2 NADH + 3 H+ + UDP-N-acetyl-D-galactosaminuronic acid (rxn04703; gapfilling)
UDP-N-acetyl-D-glucosaminouronate <=> UDP-N-acetyl-D-galactosaminuronic acid (rxn14342; conditional)
UDP-N-acetylglucosamine <=> UDP-N-acetyl-D-mannosamine (rxn00297; conditional)
  requires: UDP-N-acetylglucosamine 2-epimerase (EC 5.1.3.14)
UDP + H+ + N-Acetyl-D-mannosamine <=> H2O + UDP-N-acetyl-D-mannosamine (rxn01953; conditional)
N-Acetyl-D-glucosamine <=> N-Acetyl-D-mannosamine (rxn00897; conditional)
  requires: N-acylglucosamine 2-epimerase (EC 5.1.3.8)
H2O + 2 NAD + UDP-N-acetylglucosamine <=> 2 NADH + 3 H+ + UDP-N-acetyl-D-glucosaminouronate (rxn00298; conditional)
  requires: UDP-N-acetylglucosamine 6-dehydrogenase (EC 1.1.1.136)
UDP-N-acetylglucosamine + Phosphoenolpyruvate <=> Phosphate + UDP-N-acetylglucosamine enolpyruvate (rxn00461; conditional)
  requires: UDP-N-acetylglucosamine 1-carboxyvinyltransferase (EC 2.5.1.7)
NAD + UDP-MurNAc <=> NADH + H+ + UDP-N-acetylglucosamine enolpyruvate (rxn02284; conditional)
  requires: UDP-N-acetylmuramate dehydrogenase (EC 1.1.1.158)
GTP + H+ + D-Mannose1-phosphate <=> PPi + GDP-mannose (rxn00641; conditional)
  requires: Mannose-1-phosphate guanylyltransferase (EC 2.7.7.13 ) OR mannose-1-phosphate guanylyltransferase (EC 2.7.7.13)
GDP-mannose => H2O + GDP-4-dehydro-D-rhamnose (rxn00642; conditional)
  requires: GDP-mannose 4,6-dehydratase (EC 4.2.1.47)
GTP + H+ + Glucose-1-phosphate <=> PPi + GDP-glucose (rxn00700; conditional)
CTP + H+ + Glucose-1-phosphate <=> PPi + CDP-glucose (rxn00702; conditional)
  requires: Glucose-1-phosphate cytidylyltransferase (EC 2.7.7.33)
CDP-glucose => H2O + CDP-4-dehydro-6-deoxy-D-glucose (rxn01750; conditional)
  requires: Similar to CDP-glucose 4,6-dehydratase (EC 4.2.1.45)
NADP + UDP-MurNAc <=> NADPH + H+ + UDP-N-acetylglucosamine enolpyruvate (rxn02285; conditional)
  requires: UDP-N-acetylenolpyruvoylglucosamine reductase (EC 1.1.1.158) OR UDP-N-acetylmuramate dehydrogenase (EC 1.1.1.158)
H2O + 2 NAD + UDP-N-acetyl-D-mannosamine <=> 2 NADH + 3 H+ + UDP-N-acetyl-D-mannosaminouronate (rxn02377; conditional)
  requires: UDP-N-acetyl-D-mannosamine dehydrogenase (EC 1.1.1.-)
GLUM + Protein N-pros-phosphohistidine <=> D-Glucosamine phosphate + Protein histidine (rxn06202; conditional)
N-Acetyl-D-glucosamine + Protein N-pros-phosphohistidine <=> N-Acetyl-D-glucosamine 6-phosphate + Protein histidine (rxn06883; conditional)
10-Formyltetrahydrofolate + UDP-L-Ara4N <=> H+ + Tetrahydrofolate + UDP-L-Ara4FN (rxn07475; conditional)
Undecaprenylphosphate + UDP-L-Ara4FN <=> UDP + Undecaprenyl phosphate alpha-L-Ara4FN (rxn07476; conditional)